# 1,2-dihydroxynaphthalene dioxygenase
KEGG ortholog K14583
Symbol: nahC
EC: 1.13.11.56

Reactions catalysed
Naphthalene-1,2-diol + Oxygen <=> 2-Hydroxychromene-2-carboxylate (R04117)

Pathways
Naphthalene degradation (map00626)
Metabolic pathways (map01100)
Microbial metabolism in diverse environments (map01120)
Degradation of aromatic compounds (map01220)

Modules
Naphthalene degradation, naphthalene => salicylate (M00534)

Functional classification
Enzymes > 1. Oxidoreductases > 1.13  Acting on single donors with incorporation of molecular oxygen (oxygenases) > 1.13.11  With incorporation of two atoms of oxygen > 1.13.11.56  1,2-dihydroxynaphthalene dioxygenase
Dioxygenases [br01602.html] > Dioxygenases in aromatic ring cleavage

Cross-references
GO: 0018554

References
Peng RH et al. Microbial biodegradation of polyaromatic hydrocarbons. FEMS Microbiol Rev 32:927-55 (2008) doi:10.1111/j.1574-6976.2008.00127.x
Harayama S and Rekik M. Bacterial aromatic ring-cleavage enzymes are classified into two different gene families. J Biol Chem 264:15328-33 (1989) PMID:2670937
